Organism: Campylobacter curvus (strain 525.92)

Member: Phosphatidylglycerol--prolipoprotein diacylglyceryl transferase, gene lgt (Ccur92_14050), UniProt A7GZR7, EC 2.5.1.145
  L-cysteinyl-[prolipoprotein] + a 1,2-diacyl-sn-glycero-3-phospho-(1'-sn-glycerol) = an S-1,2-diacyl-sn-glyceryl-L-cysteinyl-[prolipoprotein] + sn-glycerol 1-phosphate + H(+) [RHEA:56712]
  Location: Cell inner membrane; Multi-pass membrane protein
  Evidence for the pathway: by sequence model

Pathway: lipoprotein biosynthesis (diacylglyceryl transfer) (protein modification) in Campylobacter curvus (strain 525.92).
